Target: THAP6
Organism: Homo sapiens
Identifier: Q8TBB0
Protein name: THAP domain-containing protein 6

Regulation collected from pathway and interaction resources:
AR (Androgen receptor) regulates transcription of THAP6 [HTRIdb; PMID 20610535]
FOXP3 (Forkhead box protein P3) regulates transcription of THAP6 [HTRIdb; PMID 20554955]

Intercellular roles and location: intracellular